DCHS1 (dachsous 1 (Drosophila))
Signalling relations curated in SPIKE. Organism: Homo sapiens.

Interacts with: CFLAR (IP) [PMID 17353931]; MYO1C [PMID 16514417]; MAP4K4 [PMID 14743216]; SUMO2 (Y2H) [PMID 17145710]; DDX21 (IP) [PMID 17353931]; RIOK3 (IP) [PMID 17353931]; ARRB2 (IP) [PMID 17353931]; COPS5 [PMID 12082530]; BAK1 (IP) [PMID 17353931]; BAZ2A [PMID 16514417]; CIAO1 (IP) [PMID 17353931]; CD40 (IP) [PMID 17353931]; PASK (IP) [PMID 17353931]